A human gene variant entry

Variations
* mutations; OmimVar: 608435

Networks
* MAPK signaling (nt06526)

Diseases
* Noonan syndrome (H01738)

The variant described above: MRAS mutation
KEGG variant 22808v1, Homo sapiens
Type: Gain of function
Gene: MRAS  muscle RAS oncogene homolog

References
* Tartaglia M et al. The molecular genetics of RASopathies: An update on novel disease genes and new disorders. Am J Med Genet C Semin Med Genet 190:425-439 (2022) PMID:36394128
